Deadenylation-dependent mRNA decay

Organism: Homo sapiens
Source: Reactome R-HSA-429914; GO: nuclear-transcribed mRNA catabolic process, deadenylation-dependent decay (GO:0000288)

After undergoing rounds of translation, mRNA is normally destroyed by the deadenylation-dependent pathway. Though the trigger is unclear, deadenylation likely proceeds in two steps: one catalyzed by the PAN2-PAN3 complex that shortens the poly(A) tail from about 200 adenosine residues to about 80 residues and one catalyzed by the CCR4-NOT complex or by the PARN enzyme that shortens the tail to about 10-15 residues.
After deadenylation the mRNA is then hydrolyzed by either the 5' to 3' pathway or the 3' to 5' pathway. It is unknown what determinants target a mRNA to one pathway or the other.
The 5' to 3' pathway is initiated by binding of the Lsm1-7 complex to the 3' oligoadenylate tail followed by decapping by the DCP1-DCP2 complex. The 5' to 3' exoribonuclease XRN1 then hydrolyzes the remaining RNA.
The 3' to 5' pathway is initiated by the exosome complex at the 3' end of the mRNA. The exosome processively hydrolyzes the mRNA from 3' to 5', leaving only a capped oligoribonucleotide. The cap is then removed by the scavenging decapping enzyme DCPS.
Evidence (PubMed): 14749774, 16141059, 15475613, 11283721, 17245413, 19239894

Part of: Metabolism of RNA
Contains the pathways:
- Deadenylation of mRNA
- mRNA decay by 5' to 3' exoribonuclease
- mRNA decay by 3' to 5' exoribonuclease

Participating genes (sub-pathways included) (56): CNOT1, CNOT10, CNOT11, CNOT12, CNOT2, CNOT3, CNOT4, CNOT6, CNOT6L, CNOT7, CNOT8, CNOT9, DCP1A, DCP1B, DCP2, DCPS, DDX6, DIS3, EDC3, EDC4, EIF4A1, EIF4A2, EIF4A3, EIF4B, EIF4E, EIF4G1, EXOSC1, EXOSC2, EXOSC3, EXOSC4, EXOSC5, EXOSC6, EXOSC7, EXOSC8, EXOSC9, HBS1L, LSM1, LSM2, LSM3, LSM4, LSM5, LSM6, LSM7, NT5C3B, PABPC1, PAIP1, PAN2, PAN3, PARN, PATL1, SKIC2, SKIC3, SKIC8, TUT4, TUT7, XRN1